Organisms with evidence: Arabidopsis thaliana, Nicotiana benthamiana, Solanum lycopersicum, Chlamydomonas reinhardtii, Saccharomyces cerevisiae
Source: MetaCyc
The source copy stores no step order; order and directions below are inferred from shared metabolites.

Steps:
1. S-adenosyl-L-methionine + cycloartenol => H+ + S-adenosyl-L-homocysteine + 24-methylenecycloartanol (EC 2.1.1.41)
   enzyme: sterol methyltransferase [Arabidopsis thaliana], encoded by SMT2 (At1g20330); inhibited by 24-methylenecycloartanol (competitive), sitosterol (competitive), 25-azacycloartenol (noncompetitive), 24-ethylidenelophenol (competitive)
   enzyme: sterol methyltransferase [Arabidopsis thaliana], encoded by SMT1 (At5g13710)
2. 24-methylenecycloartanol + 6 ferrocytochrome b5 + 3 oxygen + 5 H+ => 4α-carboxy-4β,14α-dimethyl-9β,19-cyclo-5α-ergost-24(24^1)-en-3β-ol + 6 ferricytochrome b5 + 4 H2O (EC 1.14.18.10)
   enzyme: 24-methylenecycloartanol 4α-methyl monooxygenase [Arabidopsis thaliana], encoded by SMO1-3 (At4g22755), SMO1-1 (At4g12110), SMO1-2 (At4g22756)
3. 4α-carboxy-4β,14α-dimethyl-9β,19-cyclo-5α-ergost-24(24^1)-en-3β-ol + NAD+ => cycloeucalenone + NADH + CO2 (EC 1.1.1.418)
   enzyme: 4α-carboxy-4β,14α-dimethyl-9β,19-cyclo-5α-ergost-24(24^1)-en-3β-ol 3-dehydrogenase [Nicotiana benthamiana], encoded by 3βHSD (Q14RS5)
   enzyme: 3β-hydroxysteroid dehydrogenase / C4-decarboxylase [Arabidopsis thaliana], encoded by 3β-HSD/D1 (At1g47290)
   enzyme: 4α-carboxy-4β,14α-dimethyl-9β,19-cyclo-5α-ergost-24(24^1)-en-3β-ol 3-dehydrogenase [Solanum lycopersicum], encoded by 3βHSD-2 (K4BA43); located in endoplasmic reticulum membrane
   enzyme: 3β-hydroxysteroid dehydrogenase/C4-decarboxylase [Arabidopsis thaliana], encoded by 3β-HSD/D2 (At2g26260)
4. cycloeucalenone + NADPH + H+ => cycloeucalenol + NADP+ (EC 1.1.1.270)
   enzyme: cycloeucalenone reductase [Solanum lycopersicum], encoded by SDR (Q9LEG3)
   enzyme: cycloeucalenone reductase, gene not recorded (protein sterone reducatase)
5. cycloeucalenol => obtusifoliol (EC 5.5.1.9)
   enzyme: cycloeucalenol isomerase [Solanum lycopersicum], encoded by CPI (B6VAZ5)
   enzyme: cycloeucalenol cycloisomerase [Arabidopsis thaliana], encoded by CPI1 (At5g50375)
   enzyme: cycloeucalenol isomerase, gene not recorded (protein cyclopropyl sterol isomerase)
   enzyme: cycloeucalenol cycloisomerase [Nicotiana benthamiana], encoded by CPI
6. obtusifoliol + 3 oxygen + 3 reduced [NADPH-hemoprotein reductase] => 4α-methyl-5α-ergosta-8,14,24(28)-trien-3β-ol + formate + 4 H2O + 3 oxidized [NADPH-hemoprotein reductase] + H+ (EC 1.14.14.154)
   enzyme: obtusifoliol 14α-demethylase [Arabidopsis thaliana], encoded by CYP51G1 (At1g11680)
   enzyme: obtusifoliol-14α-demethylase, gene not recorded; inhibited by 7-oxo-24-xi(24')-dihydro-obtusifoliol (competitive), methyl-1-(2,2-dimethylindan-1S-yl)-imidazole-5-carboxylate (uncompetitive), 7-oxo-24(25)-dihydro-29-nor-lanosterol (competitive), methyl-1-(2,2-dimethylindan-1R-yl)-imidazole-5-carboxylate (uncompetitive)
7. 4α-methyl-5α-ergosta-8,14,24(28)-trien-3β-ol + NADPH + H+ => 4α-methyl-5α-ergosta-8,24-dien-3β-ol + NADP+ (EC 1.3.1.70)
   enzyme: 4α-methyl-5α-ergosta-8,14,24(28)-trien-3β-ol reductase [Solanum lycopersicum], encoded by C14-R (K4CQT4)
   enzyme: 4α-methyl-5α-ergosta-8,14,24(28)-dien-3β-ol Δ14-sterol reductase [Arabidopsis thaliana], encoded by FK (At3g52940); inhibited by 15-azasterol
8. 4α-methyl-5α-ergosta-8,24-dien-3β-ol <=> 24-methylidenelophenol (EC 5.3.3.5)
   enzyme: 4α-methyl-5α-ergosta-8,24-dien-3β-ol isomerase [Solanum lycopersicum], encoded by 8,7 SI (K4CAF3); located in endoplasmic reticulum membrane
   enzyme: 4α-methyl-5α-ergosta-8,14,24(28)-dien-3β-ol Δ8-Δ7-sterol isomerase [Arabidopsis thaliana], encoded by HYD1 (At1g20050)
9. S-adenosyl-L-methionine + 24-methylidenelophenol => S-adenosyl-L-homocysteine + (24E)-24-ethylidenelophenol + H+ (EC 2.1.1.M86)
   no enzyme is linked to this step in the database
10. (24E)-24-ethylidenelophenol + 6 ferrocytochrome b5 + 3 oxygen + 5 H+ => (24E)-4alpha-carboxy-stigmasta-7,24(24^1)-dien-3beta-ol + 6 ferricytochrome b5 + 4 H2O (EC 1.14.18.11)
   no enzyme is linked to this step in the database
11. (24E)-4alpha-carboxy-stigmasta-7,24(24^1)-dien-3beta-ol + NAD+ => isoavenastenone + NADH + CO2 (EC 1.1.1.418)
   no enzyme is linked to this step in the database
12. isoavenastenone + NADPH + H+ => isoavenasterol + NADP+ (EC 1.1.1.270)
   no enzyme is linked to this step in the database
13. isoavenasterol + 2 ferrocytochrome b5 + oxygen + 2 H+ => 5-dehydroisoavenasterol + 2 ferricytochrome b5 + 2 H2O (EC 1.14.19.20)
   no enzyme is linked to this step in the database
14. 5-dehydroisoavenasterol + NADPH + H+ => fucosterol + NADP+ (EC 1.3.1.21)
   no enzyme is linked to this step in the database
15. fucosterol + NADPH + H+ => clionasterol + NADP+ (EC 1.3.1.71)
   no enzyme is linked to this step in the database
16. 24-methylidenelophenol + 3 oxygen + 6 ferrocytochrome b5 + 5 H+ => 4α-carboxy-ergosta-7,24(24^1)-dien-3β-ol + 6 ferricytochrome b5 + 4 H2O (EC 1.14.18.11)
   enzyme: 24-methylenelophenol methyl 4α-methyl monooxygenase [Arabidopsis thaliana], encoded by SMO2-2 (At1g07420)
   enzyme: 24-methylidenelophenol 4α-methyl monooxygenase [Arabidopsis thaliana], encoded by SMO2-1 (At2g29390)
   follows step 8
17. 4α-carboxy-ergosta-7,24(24^1)-dien-3β-ol + NAD+ => episterone + NADH + CO2 (EC 1.1.1.418)
   enzyme: 3β-hydroxysteroid dehydrogenase/C4-decarboxylase [Arabidopsis thaliana], encoded by 3β-HSD/D2 (At2g26260)
   enzyme: 4α-carboxy-ergosta-7,24(24^1)-dien-3β-ol 3-dehydrogenase [Solanum lycopersicum], encoded by 3βHSD-2 (K4BA43); located in endoplasmic reticulum membrane
   enzyme: 4α-carboxy-ergosta-7,24(24^1)-dien-3β-ol hydroxysteroid dehydrogenase / C4-decarboxylase [Arabidopsis thaliana], encoded by 3β-HSD/D1 (At1g47290)
   enzyme: 4α-carboxy-ergosta-7,24(24^1)-dien-3β-ol 3-dehydrogenase [Nicotiana benthamiana], encoded by 3βHSD (Q14RS5)
18. episterone + NADPH + H+ => episterol + NADP+ (EC 1.1.1.-)
   enzyme: episterone reductase [Solanum lycopersicum], encoded by SDR (Q9LEG3)
19. episterol + oxygen + 2 ferrocytochrome b5 + 2 H+ => ergosta-5,7,24(28)-trien-3β-ol + 2 H2O + 2 ferricytochrome b5 (EC 1.14.19.20)
   enzyme: episterol C-5 desaturase [Chlamydomonas reinhardtii], encoded by ERG3 (A8JFB0)
   enzyme: C-5 sterol desaturase [Saccharomyces cerevisiae], encoded by ERG3 (YLR056W)
   enzyme: epi-sterol-desaturase, gene not recorded (protein Δ7-sterol-C5-desaturase)
   enzyme: C-5 sterol desaturase [Arabidopsis thaliana], encoded by DWF7
20. ergosta-5,7,24(28)-trien-3β-ol + NADPH + H+ => 24-methylenecholesterol + NADP+ (EC 1.3.1.21)
   enzyme: 5-dehydroepisterol Δ7 reductase [Arabidopsis thaliana], encoded by DWF5 (At1g50430); located in endoplasmic reticulum
21. 24-methylenecholesterol + NADPH + H+ => 24-epi-campesterol + NADP+ (EC 1.3.1.71)
   no enzyme is linked to this step in the database

Genes (22): SMT2, SMT1, SMO1-3, SMO1-1, SMO1-2, 3βHSD, 3β-HSD/D1, 3βHSD-2, 3β-HSD/D2, SDR, CPI, CPI1, CYP51G1, C14-R, FK, 8,7 SI, HYD1, SMO2-2, SMO2-1, ERG3, DWF7, DWF5

Pathway name: 24-epi-campesterol, fucosterol, and clionasterol biosynthesis (diatoms)

Identifier: PWY-8238
Pathway class: Sterol Biosynthesis; Triterpenoid Biosynthesis
Part of: superpathway of sterol biosynthesis in diatoms
Expected taxonomic range: Bacillariophyta
